N-acetyl-alpha-D-galactosaminyl-di-trans,octa-cis-undecaprenyl diphosphate + GDP-alpha-D-mannose = alpha-D-mannosyl-(1->3)-N-acetyl-alpha-D-galctosaminyl-1-diphospho-di-trans,octa-cis-undecaprenol + GDP + H(+)
Rhea reaction RHEA:66492

Participants:
- N-acetyl-alpha-D-galactosaminyl-di-trans,octa-cis-undecaprenyl diphosphate [N-acetyl-α-D-galactosaminyl-1-diphospho-ditrans,polycis-undecaprenol(2−)]: CHEBI:74214; formula C63H103NO12P2, charge -2; SMILES CC(=O)N[C@H]1[C@@H](OP(=O)([O-])OP(=O)([O-])OC/C=C(/C)CC/C=C(/C)CC/C=C(/C)CC/C=C(/C)CC/C=C(/C)CC/C=C(/C)CC/C=C(/C)CC/C=C(/C)CC/C=C(\C)CC/C=C(\C)CCC=C(C)C)O[C@H](CO)[C@H](O)[C@@H]1O
- GDP-alpha-D-mannose [GDP-α-D-mannose(2−)]: CHEBI:57527; formula C16H23N5O16P2, charge -2; SMILES Nc1nc2c(ncn2[C@@H]2O[C@H](COP(=O)([O-])OP(=O)([O-])O[C@H]3O[C@H](CO)[C@@H](O)[C@H](O)[C@@H]3O)[C@@H](O)[C@H]2O)c(=O)[nH]1
- alpha-D-mannosyl-(1->3)-N-acetyl-alpha-D-galctosaminyl-1-diphospho-di-trans,octa-cis-undecaprenol [α-D-mannosyl-(1→3)-N-acetyl-α-D-galctosaminyl-1-diphospho-ditrans,octacis-undecaprenol(2−)]: CHEBI:167140; formula C69H113NO17P2, charge -2; SMILES CC(=O)N[C@H]1[C@@H](OP(=O)([O-])OP(=O)([O-])OC/C=C(/C)CC/C=C(/C)CC/C=C(/C)CC/C=C(/C)CC/C=C(/C)CC/C=C(/C)CC/C=C(/C)CC/C=C(/C)CC/C=C(\C)CC/C=C(\C)CCC=C(C)C)O[C@H](CO)[C@H](O)[C@@H]1O[C@H]1O[C@H](CO)[C@@H](O)[C@H](O)[C@@H]1O
- GDP [GDP(3−)]: CHEBI:58189; formula C10H12N5O11P2, charge -3; SMILES Nc1nc2c(ncn2[C@@H]2O[C@H](COP(=O)([O-])OP(=O)([O-])[O-])[C@@H](O)[C@H]2O)c(=O)[nH]1
- H(+) [hydron]: CHEBI:15378; formula H, charge 1; SMILES [H+]
Reaction SMILES (left to right): CC(=O)N[C@H]1[C@@H](OP(=O)([O-])OP(=O)([O-])OC/C=C(/C)CC/C=C(/C)CC/C=C(/C)CC/C=C(/C)CC/C=C(/C)CC/C=C(/C)CC/C=C(/C)CC/C=C(/C)CC/C=C(\C)CC/C=C(\C)CCC=C(C)C)O[C@H](CO)[C@H](O)[C@@H]1O.NC1=NC2=C(N=CN2[C@@H]2O[C@H](COP(=O)([O-])OP(=O)([O-])O[C@H]3O[C@H](CO)[C@@H](O)[C@H](O)[C@@H]3O)[C@@H](O)[C@H]2O)C(=O)N1>>CC(=O)N[C@H]1[C@@H](OP(=O)([O-])OP(=O)([O-])OC/C=C(/C)CC/C=C(/C)CC/C=C(/C)CC/C=C(/C)CC/C=C(/C)CC/C=C(/C)CC/C=C(/C)CC/C=C(/C)CC/C=C(\C)CC/C=C(\C)CCC=C(C)C)O[C@H](CO)[C@H](O)[C@@H]1O[C@H]1O[C@H](CO)[C@@H](O)[C@H](O)[C@@H]1O.NC1=NC2=C(N=CN2[C@@H]2O[C@H](COP(=O)([O-])OP(=O)([O-])[O-])[C@@H](O)[C@H]2O)C(=O)N1.[H+]
Status: approved, chemically balanced.
Cross-references: MetaCyc RXN-22166

Enzymes curated in Swiss-Prot (1 proteins, 1 organisms):
- Pseudomonas aeruginosa (strain ATCC 15692 / DSM 22644 / CIP 104116 / JCM 14847 / LMG 12228 / 1C / PRS 101 / PAO1): wbpZ, D-rhamnosyltransferase WbpZ (Q9HTC0; experimental; PMID:25845842)

Literature: PMID:25845842
